MAP3K9
Type: protein
Organism: Homo sapiens
Identifier: P80192
Protein name: Mitogen-activated protein kinase kinase kinase 9

Curated causal relations that act on it:
1. MAP3K9 (Mitogen-activated protein kinase kinase kinase 9) up-regulates the activity of MAP3K9 by phosphorylation at Thr312 (TKMSAAGtYAWMAPE).
  Evidence (PMID 15610029; Cricetulus griseus): We present here biochemical and biophysical evidence that MLK1 is activated by autophosphorylation in (or near) the activation loop. The activation loops of the MLK family are highly homologous, and so one might predict that the same residues would be key to their activation. Functional data presented here, however, demonstrate that the key residue for activation of MLK1, Thr312, differs from the key residue for activation of MLK3.